Organism: Homo sapiens

Regulation collected from pathway and interaction resources:
1. AR (Androgen receptor) regulates transcription of [this gene product] [HTRIdb; PMID 20610535]
2. FOXP3 (Forkhead box protein P3) regulates transcription of [this gene product] [HTRIdb; PMID 20554955]
3. ING4 (Inhibitor of growth protein 4) induces transcription of [this gene product] [TRRUST; PMID 24157826]
4. Binding partners, no direction known: ARL6 [HPRD, SPIKE; PMID 10508919, 16189514]; CCR5 [HPRD, SPIKE; PMID 15757671]; PRAF2 [HPRD, IntAct, SPIKE; PMID 15757671, 30021884]; SLC1A1 [HPRD, SPIKE; PMID 11242046, 16189514]

Intercellular roles and location: intracellular, plasma membrane, transmembrane

Target: ARL6IP5
Identifier: O75915
Protein name: PRA1 family protein 3